EC 3.4.22.60: caspase-7 (BRENDA) (part 1 of 4)
Reaction: strict requirement for an Asp residue at position P1 and has a preferred cleavage sequence of Asp-Glu-Val-Asp-/-
Class: Hydrolases > Acting on peptide bonds (peptidases) > Cysteine endopeptidases
Synonyms: apoptotic protease Mch-3, C14.004, Casp7, caspase 7, caspase-7, CMH-1, cystein aspartic-specific protease-7, DEVDase, ICE-LAP3, ICE-like apoptotic protease 3, LICE2 cysteine protease, More, SCA-2, SREBP cleavage activity 2

Protein:
- Xenopus laevis, Homo sapiens, Mus musculus, Cricetulus griseus [Nakajima 2000, Garcia-Calvo 1998, Garcia-Calvo 1999, Chang 2000, Thornberry 1997, Eleouet 2000, Talanian 1997, Margolin 1997, Bae 2001, Kisselev 2003, Machleidt 1998, Ethell 2001, Behrensdorf 2000, Chiu 2005, Ohara 2004, Sironi 2004, Clarke 2005, Twiddy 2006, Fang 2006, Houde 2004, Hayashi 2006, Goode 2005, Chen 2006, Jang 2007, Song 2008]
- further papers [Agniswamy 2007, Young 2007, Schweigreiter 2007, Garcia-Lozano 2007, Li 2008, Podichetty 2009, Dorai 2009, Lamkanfi 2009, Chan 2009, Jen 2009, Hashimoto 2008, Frydrych 2008, Bressenot 2009, Jung 2008, Jang 2008, Bondarava 2009, Stegh 2008, Karki 2008, Agniswamy 2009, Lee 2010, Soares 2011, Edelmann 2011, Majerciak 2010, Miscione 2010, Mills 2012]
- further papers [Matalova 2012, Cassel 2012, Brentnall 2013, Svandova 2014, Matalova 2013, Cassidy 2012]
- B6 and 129 strain, adults and embryos; Mus musculus [Houde 2004]
- C57BL/6 mice; Mus musculus, Mus musculus C57BL/6 [Akhter 2009]
- GenBank Acc. No NM 001227; Homo sapiens [Denault 2003]
- gene CASP-7; Homo sapiens, Mus musculus [Walsh 2008]
- immature female Wistar rats; Rattus norvegicus [Yacobi 2004]
- male Wistar rats, neuropathic rats; Rattus norvegicus [Siniscalco 2008]
- CASP7 (P55210); Homo sapiens [Strausberg R.L.; Feingold E.A.; Grouse L.H.; Derge J.G.; et al. 2002, Fernandes-Alnemri 1996, Lippke 1996, Fernandes-Alnemri 1995, Juan 1997, Riedl 2001, Duan 1996, Nakatsumi 2010, Boucher 2012, Hill 2016, Vance 2017, Martini 2017]
- CASP7 (P55214); Mesocricetus auratus [Pai J.T.; Brown M.S.; Goldstein J.L. 1996]
- Casp7 (P97864); Mus musculus [Strausberg R.L.; Feingold E.A.; Grouse L.H.; Derge J.G.; et al. 2002, van de Craen 1997, Juan 1997]

Reaction and mechanism:
- strict requirement for an Asp residue at position P1 and has a preferred cleavage sequence of Asp-Glu-Val-Asp-/- (catalytic mechanism of caspase-7 consisting of three distinct kinetic steps leading to the protonation of the catalytic His144 and the deprotonation of Cys186, which is activated as a nucleophile, DFT computational investigation using crystal structure with PDB code 1FIJ, the catalytic dyad is formed by His144 and Cys186, existence of an alternative reaction channel leading directly from the initial complex to the peptide bond cleavage in a single kinetic step, detailed overview. The reaction pathway is characterized by a high energy barrier); Homo sapiens [Miscione 2010]

Natural substrates and products:
- apoptosis is a result of a complex network of signaling pathways initiating from both inside and outside the cell, culminating in the activation of caspases, cyteine aspartate proteases, that execute the final stages of cell death; Cricetulus griseus [Dorai 2009]
- caspase-7 is an executioner protease in cellular apoptosis; Homo sapiens [Li 2008]
- caspase-7 is an important executioner caspase capable of conducting most of apoptotic program in cells; Homo sapiens [Karki 2008]
- caspase-7 is involved in apoptosis; Mus musculus [Jen 2009]
- caspase-7 is involved in apoptosis and glioblastoma, regulation, overview; Homo sapiens [Stegh 2008]
- caspase-7 is involved in apoptosis in cancer cells; Homo sapiens [Bressenot 2009]
- caspase-7 is involved in apoptosis. Follistatin-like 1, FSTL1, induces apoptosis in cancer cells and leads to activation of caspase-7 when transfected to ovarian or endometrial cancer or healthy cells, regulation, overview; Homo sapiens [Chan 2009]
- caspase-7 is the most downstream caspase, overexpression does not lead to the activation of other caspases; Homo sapiens [Denault 2003]
- functions of caspase-7 during apoptosis, overview; Homo sapiens [Jang 2008]
- hypertonicity-induced cation channels, HICC, inhibition by flufenamate and silencing of alpha-ENaC increases the rate of apoptosis in HepG2 cells via activation of caspase-7 or caspase-3; Homo sapiens [Bondarava 2009]
- inhibition of executioner caspase enzymatic activity by TLCK and TPCK in dying HL-60 cells is important in prevention of cell death; Homo sapiens [Frydrych 2008]
- intracellular pathogen Legionella pneumophila strain Lp02 infection of murine macrophages leads to caspase-7 activation downstream of the Nlrc4 inflammasome requiring activation by caspase-1, overview. Caspase-1-dependent caspase-7 activation contributes to Legionella pneumophila phagosome maturation in macrophages; Mus musculus, Mus musculus C57BL/6 [Akhter 2009]
- members of the caspase family of cysteine proteases play central roles in coordinating the stereotypical events that occur during apoptosis, the major executioner caspases are caspase-3 and caspase-7, which show overlapping substrate specificities, overview; Mus musculus, Homo sapiens [Walsh 2008]
- overexpression induces apoptosis; Mus musculus [van de Craen 1997]
- possible involvement of caspase-7 in cell cycle progression at mitosis, caspases including caspase-3, caspase-7, caspase-8 and caspase-9, are activated during mitosis and are potentially involved in the regulation at M phase. Chemically synthesized caspase inhibitors delay mitotic progression and induce accumulation of mitotic cells, which exhibits abnormal chromatin condensation and incomplete chromosome segregation; Homo sapiens [Hashimoto 2008]
- the apoptotic executioner caspase-7 is activated in the splenocytes of lipopolysaccharide-injected mice, suggesting a role for caspase-7 in lymphocyte apoptosis. Caspase-7 deficiency and caspase inhibition protect from endotoxin-induced lymphocyte apoptosis and improve survival; Mus musculus [Lamkanfi 2009]
- the enzyme does not cleave ICAD; Homo sapiens [Boucher 2012]
- the enzyme is activated during Fas- and tumor necrosis factor-induced apoptosis; Homo sapiens [Denault 2003, Duan 1996]
- tyrosine kinase TrkA overexpression induces substantial cell death even in the absence of NGF, by stimulating ERK phosphorylation and caspase-7 activation leading to PARP cleavage, mechanism, overview; Homo sapiens [Jung 2008]
- 26S proteasome subunit + H2O -> ? (during apoptosis, the activated caspase-7 directly cleaves certain subunits of 26S proteasomes, which then result in a decline in the proteasomal activity); Homo sapiens [Jang 2007]
- acid sphingomyelinase + H2O -> ? (caspase-7 activates acid sphingomyelinase induced by TNF, overview. Generation of the active 57 kDa fragment of endogenous A-SMase in wild-type HeLa cells. Direct association of caspase-7 and A-SMase within TNF receptosomes); Homo sapiens [Edelmann 2011]
- actin-related protein 2/3 complex subunit 3 + H2O -> ?; Homo sapiens [Jang 2008]
- ataxin-7 + H2O -> ? (ataxin-7 is cleaved by caspase-7, cleavage sites to Asp residues at positions 266 and 344 of the ataxin-7 protein. Proteolytic processing of ataxin-7 by caspase-7 may contribute to SCA7 disease pathogenesis); Homo sapiens [Young 2007]
- caspase-7 biosensor vDEVDc + H2O -> ? (wild-type caspase-7 binds to caspase-7 biosensor vDEVDc, but does not cleave it, while an mutant isozymes of caspase-7 with the 24 or 56 N-terminal residues truncated, i.e. 24casp7 and 57casp7, respectively, cleave vDEVDc at the recognition sequence); Homo sapiens [Li 2008]
- epidermal growth factor receptor + H2O -> ? (cleavage during apoptosis); Homo sapiens [Bae 2001]
- far upstream element binding protein 1 + H2O -> ?; Homo sapiens [Jang 2008]
- FK506-binding protein 4 + H2O -> ?; Homo sapiens [Jang 2008]
- fructose-bisphosphate aldolase A + H2O -> ?; Homo sapiens [Jang 2008]
- gamma-actin + H2O -> ?; Homo sapiens [Jang 2008]
- Kaposi sarcoma-associated herpesvirus ORF57 + H2O -> ? (a viral early protein essential for KSHV multiplication. Cleavage of wild-type or mutant D33A ORF57 by valproate-induced BCBL-1 cell extracts containing active caspases); Homo sapiens [Majerciak 2010]
- kinectin + H2O -> ? (kinectin is cleaved by caspase 7 during apoptosis induced by different stimuli. Kinectin functions as a membrane anchor for kinesin and may be relevant to the disruption of vesicle trafficking during apoptosis); Homo sapiens [Machleidt 1998]
- lamin B2 + H2O -> ?; Homo sapiens [Jang 2008]
- mammalian sterile 20-like kinase 1 + H2O -> ? (i.e. Mst1. Caspase 7 preferentially activates c-Jun NH2-terminal kinase and p38 preferentially through 40000 Da cleaved forms of Mst1. The 40000 Da form of Mst1 selectively phosphorylates c-Jun NH2-terminal kinase and p38); Homo sapiens [Song 2008]
- nucleoside diphosphate kinase B + H2O -> ?; Homo sapiens [Jang 2008]
- p23 + H2O -> ? (better substrate for caspase-7 than caspase-3. p23 is cleaved at site PEVD*G); Homo sapiens [Boucher 2012]
- PARP + H2O -> ?; Homo sapiens [Cassel 2012]
- poly(ADP ribose) polymerase 1 + H2O -> ? (better substrate for caspase-7 than caspase-3, PARP-1 is cleaved at the canonical caspase-3/7 site DEVD*G); Homo sapiens [Boucher 2012]
- poly(ADP-ribose) polymerase + H2O -> ?; Homo sapiens [Margolin 1997]
- poly(ADP-ribose) polymerase + H2O -> ? (the cleavage of poly(ADP-ribose) polymerase observed during apoptosis cannot solely be attributed to CPP32 but can also be an activity of Mch2alpha); Homo sapiens [Fernandes-Alnemri 1995]
- poly(ADP-ribose) polymerase + H2O -> ? (whereas caspase-7 can cleave poly(ADP-ribose) polymerase in vivo, a collaborating caspase facilitates access to poly(ADP-ribose) polymerase, possibly by enhancing nuclear entry); Homo sapiens [Denault 2003]
- poly-ADPribose polymerase 1 + H2O -> poly-ADPribose polymerase 1 peptide fragments (product: i.e. c-PARP, frgaments of 24 and 89 kDa); Homo sapiens [Bressenot 2009]
- pro-endothelial monocyte-activating polypeptide II + H2O -> ? (caspase-7-mediated generation and release of mature endothelial monocyte-activating polypeptide II may provide a mechanism for leukocyte recruitment to sites of programmed cell death, and thus may link apoptosis to inflammation); Mus musculus [Behrensdorf 2000]
- proteasome subunit alpha type-2 + H2O -> ?; Homo sapiens [Jang 2008]
- septin 5 + H2O -> ? (i.e. peanut-like protein 1); Homo sapiens [Jang 2008]
- serine/threonine-protein kinase PAK2 + H2O -> ?; Homo sapiens [Jang 2008]
- SETbeta + H2O -> ?; Homo sapiens [Nakatsumi 2010]
- TAR DNA binding protein 43 + H2O -> ?; Homo sapiens [Cassel 2012]
- thioredoxin peroxidase 1 + H2O -> ?; Homo sapiens [Jang 2008]
- valosin-containing protein + H2O -> ? (cleavage by caspase-7 during apoptosis); Homo sapiens [Jang 2008]
- vimentin + H2O -> ?; Homo sapiens [Jang 2008]
- viral nucleocapsid protein of transmissible gastroenteritis coronovirus + H2O -> ? (cleavage site VVPD359-/-. Destruction of viral protein by the host cell death machinery); Homo sapiens [Eleouet 2000]

Substrates and products:
- caspase-7, like caspase-3, shows substrate specificity with special preference for the DEVD motif, peptide products, overview; Homo sapiens [Jang 2008]
- no activity of mutant 57casp7 isozyme with control biosensor v4Gc; Homo sapiens [Li 2008]
- no activity with N-acetyl-PEVD-7-amido-4-fluoromethylcoumarin; Homo sapiens [Boucher 2012]
- no cleavage of YVAD-7-amido-4-methylcoumarin; Homo sapiens [Fernandes-Alnemri 1995]
- no cleavage of interleukin 1beta precursor; Homo sapiens [Lippke 1996]
- the preferred cleavage sequence is DEVD-/-; Homo sapiens [Thornberry 1997]
- 26S protease regulatory subunit 4 + H2O -> ? (SwissProt: P62192 M); Homo sapiens [Jang 2007]
- 26S protease regulatory subunit 7 + H2O -> ? (SwissProt: P35998); Homo sapiens [Jang 2007]
- Ac-Asp-Glu-Val-Asp-7-amido-4-methylcoumarin + H2O -> Ac-Asp-Glu-Val-Asp + 7-amino-4-methylcoumarin (a caspase-3 substrate); Homo sapiens [Frydrych 2008]
- Ac-DEVD-4-nitroanilide + H2O -> Ac-DEVD + 4-nitroaniline; Homo sapiens [Jang 2008]
- Ac-DEVD-7-amido-4-methylcoumarin + H2O -> Ac-DEVD + 7-amino-4-methylcoumarin; Homo sapiens, Mus musculus [Ohara 2004, Clarke 2005, Twiddy 2006, Houde 2004, Hill 2016]
- Ac-DEVD-p-nitroanilide + H2O -> p-nitroaniline + Ac-DEVD; Homo sapiens [Goode 2005]
- Ac-DQTD-7-amido-4-methylcoumarin + H2O -> Ac-DQTD + 7-amino-4-methylcoumarin; Homo sapiens [Ohara 2004]
- Ac-DVAD-p-nitroanilide + H2O -> p-nitroaniline + Ac-DVAD; Homo sapiens [Fang 2006]
- Ac-LDVAD-p-nitroanilide + H2O -> p-nitroaniline + Ac-LDVAD; Homo sapiens [Fang 2006]
- Ac-VDVAD-p-nitroanilide + H2O -> p-nitroaniline + Ac-VDVAD; Homo sapiens [Fang 2006]
- Ac-VEID-7-amido-4-methylcoumarin + H2O -> Ac-VEID + 7-amino-4-methylcoumarin; Homo sapiens [Hill 2016]
- acetyl-Asp-Glu-Val-Asp-7-amido-4-methylcoumarin -> acetyl-Asp-Glu-Val-Asp + 7-amino-4-methylcoumarin; Rattus norvegicus [Yacobi 2004]
- acetyl-Asp-Glu-Val-Asp-p-nitroanilide + H2O -> acetyl-Asp-Glu-Val-Asp + p-nitroaniline; Homo sapiens [Jang 2007, Agniswamy 2007]
- acetyl-ASTD-7-amido-4-methylcoumarin + H2O -> acetyl-ASTD + 7-amino-4-methylcoumarin; Mus musculus [Behrensdorf 2000]
- acetyl-DEVD-4-nitroanilide + H2O -> acetyl-DEVD + 4-nitroaniline; Homo sapiens [Talanian 1997, Denault 2003]
- acetyl-DEVD-7-amido-4-fluoromethylcoumarin + H2O -> acetyl-DEVD + 7-amino-4-fluoromethylcoumarin; Homo sapiens [Denault 2003]
- acetyl-DEVD-7-amido-4-methylcoumarin + H2O -> acetyl-DEVD + 7-amino-4-methylcoumarin; Mus musculus [Behrensdorf 2000]
- acetyl-DEVD-7-amido-4-methylcoumarin + H2O -> acetyl-DEVD + 7-amino-4-methylcoumarin (iDEVD s the optimal tetrapeptide recognition motif); Homo sapiens [Garcia-Calvo 1999]
- acetyl-DQMD-4-nitroanilide + H2O -> acetyl-DQMD + 4-nitroaniline; Homo sapiens [Talanian 1997]
- acetyl-VDQQD-4-nitroanilide + H2O -> acetyl-VDQQD + 4-nitroaniline; Homo sapiens [Talanian 1997]
- acetyl-VDQVDGW-amide + H2O -> ? (preferred peptide substrate); Homo sapiens [Talanian 1997]
- acetyl-VDVAD-4-nitroanilide + H2O -> acetyl-VAVAD + 4-nitroaniline; Homo sapiens [Talanian 1997]
- acetyl-VEID-4-nitroanilide + H2O -> acetyl-VEID + 4-nitroaniline; Homo sapiens [Talanian 1997]
- acetyl-VQVD-4-nitroanilide + H2O -> acetyl-VQVD + 4-nitroaniline; Homo sapiens [Talanian 1997]
- acetyl-VQVDGW-amide + H2O -> ? (preferred peptide substrate); Homo sapiens [Garcia-Calvo 1999]
- acetyl-YEID-4-nitroanilide + H2O -> acetyl-YEID + 4-nitroaniline; Homo sapiens [Talanian 1997]
- acetyl-YEVD-4-nitroanilide + H2O -> acetyl-YEVD + 4-nitroaniline; Homo sapiens [Talanian 1997]
- acetyl-YQVD-4-nitroanilide + H2O -> acetyl-YQVD + 4-nitroaniline; Homo sapiens [Talanian 1997]
- acid sphingomyelinase + H2O -> ? (A-SMase, caspase-7 activates acid sphingomyelinase induced by TNF, overview); Homo sapiens [Edelmann 2011]
- acid sphingomyelinase + H2O -> ? (acid sphingomyelinase, i.e. A-SMase, free or as fusion protein A-SMase-EGFP, a glycosylated protein, caspase-7 activates A-SMase induced by TNF, overview); Homo sapiens [Edelmann 2011]
- ataxin-7 + H2O -> ? (ataxin-7 is cleaved by caspase-7, cleavage sites to Asp residues at positions 266 and 344 of the ataxin-7 protein); Homo sapiens [Young 2007]
- caspase-7 biosensor vDEVDc + H2O -> ? (wild-type caspase-7 binds to caspase-7 biosensor vDEVDc, but does not cleave it, while an mutant isozymes of caspase-7 with the 24 or 56 N-terminal residues truncated, i.e. 24casp7 and 57casp7, respectively, cleave vDEVDc at the recognition sequence. Computational modeling of the vDEVDc biosensor, overview); Homo sapiens [Li 2008]
- claspin + H2O cleaved by caspase-7 during the initiation of apoptosis, cleavage at a single aspartate residue into a large N-terminal fragment and a smaller C-terminal fragment that contain different functional domains; products: (not stated); Homo sapiens, Xenopus laevis [Clarke 2005]
- DEVD-4-nitroanilide + H2O -> DEVD + 4-nitroaniline; Homo sapiens [Nakatsumi 2010]
- DEVD-7-amido-4-methylcoumarin + H2O -> DEVD + 7-amino-4-methylcoumarin; Homo sapiens [Fernandes-Alnemri 1995]
- DEVD-7-amido-4-trifluoromethylcoumarin + H2O -> DEVD + 7-amino-4-methylcoumarin; Homo sapiens [Chiu 2005]
- epidermal growth factor receptor + H2O -> ?; Homo sapiens [Bae 2001]
- human telomerase + H2O -> ? (caspase-7 cleaves human telomerase, hTERT, at residues E286 and D628, generation of three major proteolytic fragments, cleavage site determination using caspase-7 resistant substrate mutants D129A, D637A, and D129A/D637A, overview); Homo sapiens [Soares 2011]
- inhibitor of caspase-actived DNase + H2O -> ? (human caspase-7 is less efficient than caspase-3 at cleaving); Homo sapiens [Houde 2004]
- inhibitor of caspase-actived DNase + H2O -> ? (mouse caspase-7 and caspase-3 are equally efficient at cleaving); Mus musculus [Houde 2004]
- Kaposi sarcoma-associated herpesvirus ORF57 + H2O -> ? (a viral early protein essential for KSHV multiplication, caspase-7 cleavage site is 30DETD33); Homo sapiens [Majerciak 2010]
- kinectin + H2O -> ? (proteolytic cleavage of the 160000 Da enzyme form to a 120000 Da fragment); Homo sapiens [Machleidt 1998]
- mammalian sterile 20-like kinase 1 + H2O -> ? (i.e. Mst1); Homo sapiens [Song 2008]
- N-acetyl-Asp-Glu-Val-Asp-7-amido-4-methylcoumarin + H2O -> N-acetyl-Asp-Glu-Val-Asp + 7-amino-4-methylcoumarin; Homo sapiens [Podichetty 2009]
- N-acetyl-Asp-Glu-Val-Asp-p-nitroanilide + H2O -> N-acetyl-Asp-Glu-Val-Asp + p-nitroaniline; Homo sapiens [Agniswamy 2009, Lee 2010]
- N-acetyl-DEVD-7-amido-4-fluoromethylcoumarin + H2O -> N-acetyl-DEVD + 7-amino-4-fluoromethylcoumarin; Homo sapiens [Boucher 2012]
- N-acetyl-DEVD-7-amido-4-methylcoumarin + H2O -> N-acetyl-DEVD + 7-amino-4-methylcoumarin; Homo sapiens [Cassel 2012]
- N-acetyl-DEVD-7-amido-4-trifluoromethylcoumarin + H2O -> acetyl-DEVD + 7-amino-4-trifluoromethylcoumarin; Homo sapiens [Martini 2017]
- N-acetyl-PEVD-7-amido-4-trifluoromethylcoumarin + H2O -> acetyl-PEVD + 7-amino-4-trifluoromethylcoumarin; Homo sapiens [Martini 2017]
- N-carbobenzyloxy-DEVD-R110 + H2O -> ? (a fluorescent substrate); Cricetulus griseus [Dorai 2009]
- Nogo-B + H2O -> ?; Homo sapiens [Schweigreiter 2007]
- p23 + H2O -> ? (i.e. Hsp90 cochaperone p23. Residues 36-45 of caspase-7 participate in p23 recognition. The caspase-7 N-terminal domain binds close to the cleavage site in the C-terminal tail of p23, and cleavage occurs at residues PEVD142-G bearing a P4 Pro residue); Homo sapiens [Martini 2017]
- PARP + H2O -> ?; Homo sapiens [Chiu 2005]
- PARP + H2O cleaved by caspase-7 during the initiation of apoptosis, cleavage at a single aspartate residue into a large N-terminal fragment and a smaller C-terminal fragment that contains different functional domains; products: (not stated); Homo sapiens [Clarke 2005]
- pLyn-yellow-fluorescent protein-DEVD-DEVD-C fluorescent protein + H2O -> pLyn-yellow-fluorescent protein-DEVD + DEVD-cyan fluorescent protein; Homo sapiens [Mills 2012]
- poly(ADP-ribose) polymerase + H2O -> ?; Homo sapiens, Mesocricetus auratus [Lippke 1996, Fernandes-Alnemri 1995, Pai J.T.; Brown M.S.; Goldstein J.L. 1996]
- poly(ADP-ribose) polymerase + H2O -> ? (whereas caspase-7 can cleave poly(ADP-ribose) polymerase in vivo, a collaborating caspase facilitates access to poly(ADP-ribose) polymerase, possibly by enhancing nucear entry); Homo sapiens [Denault 2003]

References:
[Strausberg R.L.; Feingold E.A.; Grouse L.H.; Derge J.G.; et al. 2002] Strausberg R.L.; Feingold E.A.; Grouse L.H.; Derge J.G.; et al. Generation and initial analysis of more than 15,000 full-length human and mouse cDNA sequences (2002), Proc. Natl. Acad. Sci. USA, 99, 16899-16903.
[Nakajima 2000] Nakajima, K.; Takahashi, A.; Yaoita, Y. Structure, expression, and function of the Xenopus laevis caspase family (2000), J. Biol. Chem., 275, 10484-10491.
[Garcia-Calvo 1998] Garcia-Calvo, M.; Peterson, E.P.; Leiting, B.; Ruel, R.; Nicholson, D.W.; Thornberry, N.A. Inhibition of human caspases by peptide-based and macromolecular inhibitors (1998), J. Biol. Chem., 273, 32608-32613.
[Garcia-Calvo 1999] Garcia-Calvo, M.; Peterson, E.P.; Rasper, D.M.; Vaillancourt, J.P.; Zamboni, R.; Nicholson, D.W.; Thornberry, N.A. Purification and catalytic properties of human caspase family members (1999), Cell Death Differ., 6, 362-369.
[Chang 2000] Chang, H.Y.; Yang, X. Proteases from cell suicide: functions and regulation of caspases (2000), Microbiol. Mol. Biol. Rev., 64, 821-846.
[Thornberry 1997] Thornberry, N.A.; Rano, T.A.; Peterson, E.P.; et al. A combinatorial approach defines specificities of members of the caspase family and granzyme B. Functional relationships established for key mediators of apoptosis (1997), J. Biol. Chem., 272, 17907-17911.
[Fernandes-Alnemri 1996] Fernandes-Alnemri, T.; Armstrong, R.C.; Krebs, J.F.; Srinivasula, S.M.; Wang, L.; Bullrich, F.; Fritz, L.C.; Trapani, J.A.; Tomaselli, K.J.; Litwack, G.; Alnemri, E.S. In vitro activation of CPP32 and Mch3 by Mch4, a novel human apoptotic cysteine protease containing two FADD-like domains (1996), Proc. Natl. Acad. Sci. USA, 93, 7464-7469.
[van de Craen 1997] van de Craen, M.; Vandenabeele, P.; Declercq, W.; van den Brande, I.; van Loo, G.; Molemans, F.; Schotte, P.; van Criekinge, W.; Beyaert, R.; Fiers, W. Characterization of seven murine caspase family members (1997), FEBS Lett., 403, 61-69.
[Eleouet 2000] Eleouet, J.F.; Slee, E.A.; Saurini, F.; Castagne, N.; Poncet, D.; Garrido, C.; Solary, E.; Martin, S.J. The viral nucleocapsid protein of transmissible gastroenteritis coronavirus (TGEV) is cleaved by caspase-6 and -7 during TGEV-induced apoptosis (2000), J. Virol., 74, 3975-3983.
[Talanian 1997] Talanian, R.V.; Quinlan, C.; Trautz, S.; Hackett, M.C.; Mankovich, J.A.; Banach, D.; Ghayur, T.; Brady, K.D.; Wong, W.W. Substrate specificities of caspase family proteases (1997), J. Biol. Chem., 272, 9677-9682.
[Margolin 1997] Margolin, N.; Raybuck, S.A.; Wilson, K.P.; Chen, W.; Fox, T.; Gu, Y.; Livingston, D.J. Substrate and inhibitor specificity of interleukin-1beta-converting enzyme and related caspases (1997), J. Biol. Chem., 272, 7223-7228.
[Bae 2001] Bae, S.S.; Choi, J.H.; Oh, Y.S.; Perry, D.K.; Ryu, S.H.; Suh, P.G. Proteolytic cleavage of epidermal growth factor receptor by caspases (2001), FEBS Lett., 491, 16-20.
[Kisselev 2003] Kisselev, A.F.; Garcia-Calvo, M.; Overkleeft, H.S.; Peterson, E.; Pennington, M.W.; Ploegh, H.L.; Thornberry, N.A.; Goldberg, A.L. the caspase-like sites of proteasomes, their substrate specificity, new inhibitors and substrates, and allosteric interactions with the trypsin-like sites (2003), J. Biol. Chem., 278, 35869-35877.
[Lippke 1996] Lippke, J.A.; Gu, Y.; Sarnecki, C.; Caron, P.R.; Su, M.S.S. Identification and characterization of CPP32/Mch2 homolog 1, a novel cysteine protease similar to CPP32 (1996), J. Biol. Chem., 271, 1825-1828.
[Fernandes-Alnemri 1995] Fernandes-Alnemri, T.; Takahashi, A.; Armstrong, R.C.; Krebs, J.; Fritz, L.C.; Tomaselli, K.J.; Wang, L.; Yu, Z.; Croce, C.M.; Salveson, G.; Earnshaw, W.C.; Litwack, G.; Alnemri, E.S. Mch3, a novel human apoptotic cysteine protease highly related to CPP32 (1995), Cancer Res., 55, 6045-6052.
[Juan 1997] Juan, T.S.C.; McNiece, I.K.; Argento, J.M.; Jenkins, N.A.; Gilbert, D.J.; Copeland, N.G.; Fletcher, F.A. Identification and mapping of Casp7, a cysteine protease resembling CPP32 beta, interleukin-1 beta converting enzyme, and CED-3 (1997), Genomics, 40, 86-93.
[Pai J.T.; Brown M.S.; Goldstein J.L. 1996] Pai J.T.; Brown M.S.; Goldstein J.L. Purification and cDNA cloning of a second apoptosis-related cysteine protease that cleaves and activates sterol regulatory element binding proteins (1996), Proc. Natl. Acad. Sci. USA, 93, 5437-5442.
[Machleidt 1998] Machleidt, T.; Geller, P.; Schwandner, R.; Scherer, G.; Kronke, M. Caspase 7-induced cleavage of kinectin in apoptotic cells (1998), FEBS Lett., 436, 51-54.
[Ethell 2001] Ethell, D.W.; Bossy-Wetzel, E.; Bredesen, D.E. Caspase 7 can cleave tumor necrosis factor receptor-I (p60) at a non-consensus motif, in vitro (2001), Biochim. Biophys. Acta, 1541, 231-238.
[Riedl 2001] Riedl, S.J.; Fuentes-Prior, P.; Renatus, M.; Kairies, N.; Krapp, S.; Huber, R.; Salvesen, G.S.; Bode, W. Structural basis for the activation of human procaspase-7 (2001), Proc. Natl. Acad. Sci. USA, 98, 14790-14795.
[Behrensdorf 2000] Behrensdorf, H.A.; van de Craen, M.; Knies, U.E.; Vandenabeele, P.; Clauss, M. The endothelial monocyte-activating polypeptide II (EMAP II) is a substrate for caspase-7 (2000), FEBS Lett., 466, 143-147.
[Denault 2003] Denault, J.B.; Salvesen, G.S. Human caspase-7 activity and regulation by its N-terminal peptide (2003), J. Biol. Chem., 278, 34042-34050.
[Duan 1996] Duan, H.; Chinnaiyan, A.M.; Hudson, P.L.; Wing, J.P.; He, W.W.; Dixit, V.M. ICE-LAP-3, a novel mammalian homologue at the Caenorhabditis elegans cell death protein Ced-3 is activated during Fas- and tumor necrosis factor-induced apoptosis (1996), J. Biol. Chem., 271, 1621-1625.
[Chiu 2005] Chiu, C.C.; Lin, C.H.; Fang, K. Etoposide (VP-16) sensitizes p53-deficient human non-small cell lung cancer cells to caspase-7-mediated apoptosis (2005), Apoptosis, 10, 643-650.
[Yacobi 2004] Yacobi, K.; Wojtowicz, A.; Tsafriri, A.; Gross, A. Gonadotropins enhance caspase-3 and -7 activity and apoptosis in the theca-interstitial cells of rat preovulatory follicles in culture (2004), Endocrinology, 145, 1943-1951.
[Ohara 2004] Ohara, M.; Hayashi, T.; Kusunoki, Y.; Miyauchi, M.; Takata, T.; Sugai, M. Caspase-2 and caspase-7 are involved in cytolethal distending toxin-induced apoptosis in Jurkat and MOLT-4 T-cell lines (2004), Infect. Immun., 72, 871-879.
[Sironi 2004] Sironi, J.J.; Ouchi, T. STAT1-induced apoptosis is mediated by caspases 2, 3, and 7 (2004), J. Biol. Chem., 279, 4066-4074.
[Clarke 2005] Clarke, C.A; Bennett, L.N.; Clarke, P.R. Cleavage of claspin by caspase-7 during apoptosis inhibits the Chk1 pathway (2005), J. Biol. Chem., 280, 35337-35345.
[Twiddy 2006] Twiddy, D.; Cohen, G.M.; Macfarlane, M.; Cain, K. Caspase-7 is directly activated by the approximately 700-kDa apoptosome complex and is released as a stable XIAP-caspase-7 approximately 200-kDa complex (2006), J. Biol. Chem., 281, 3876-3888.
[Fang 2006] Fang, B.; Boross, P.I.; Tozser, J.; Weber, I.T. Structural and kinetic analysis of caspase-3 reveals role for S5 binding site in substrate recognition (2006), J. Mol. Biol., 360, 654-666.
[Houde 2004] Houde, C.; Banks, K.G.; Coulombe, N.; Rasper, D.; Grimm, E.; Roy, S.; Simpson, E.M.; Nicholson, D.W. Caspase-7 expanded function and intrinsic expression level underlies strain-specific brain phenotype of caspase-3-null mice (2004), J. Neurosci., 24, 9977-9984.
[Hayashi 2006] Hayashi, N.; Shirakura, H.; Uehara, T.; Nomura, Y. Relationship between SUMO-1 modification of caspase-7 and its nuclear localization in human neuronal cells (2006), Neurosci. Lett., 397, 5-9.
[Goode 2005] Goode, D.R.; Sharma, A.K.; Hergenrother, P.J. Using peptidic inhibitors to systematically probe the S1 site of caspase-3 and caspase-7 (2005), Org. Lett., 7, 3529-3532.
[Chen 2006] Chen, D.; Texada, D.E.; Duggan, C.; Deng, Y.; Redens, T.B.; Langford, M.P. Caspase-3 and -7 mediate apoptosis of human Chang's conjunctival cells induced by enterovirus 70 (2006), Virology, 347, 307-322.
[Jang 2007] Jang, M.; Park, B.C.; Lee, A.Y.; Na, K.S.; Kang, S.; Bae, K.H.; Myung, P.K.; Chung, B.C.; Cho, S.; Lee, d.o.H.; Park, S.G. Caspase-7 mediated cleavage of proteasome subunits during apoptosis (2007), Biochem. Biophys. Res. Commun., 363, 388-394.
[Song 2008] Song, J.J.; Lee, Y.J. Differential cleavage of Mst1 by caspase-7/-3 is responsible for TRAIL-induced activation of the MAPK superfamily (2008), Cell. Signal., 20, 892-906.
[Agniswamy 2007] Agniswamy, J.; Fang, B.; Weber, I.T. Plasticity of S2-S4 specificity pockets of executioner caspase-7 revealed by structural and kinetic analysis (2007), FEBS J., 274, 4752-4765.
[Young 2007] Young, J.E.; Gouw, L.; Propp, S.; Sopher, B.L.; Taylor, J.; Lin, A.; Hermel, E.; Logvinova, A.; Chen, S.F.; Chen, S.; Bredesen, D.E.; Truant, R.; Ptacek, L.J.; La Spada, A.R.; Ellerby, L.M. Proteolytic cleavage of ataxin-7 by caspase-7 modulates cellular toxicity and transcriptional dysregulation (2007), J. Biol. Chem., 282, 30150-30160.
[Schweigreiter 2007] Schweigreiter, R.; Stasyk, T.; Contarini, I.; Frauscher, S.; Oertle, T.; Klimaschewski, L.; Huber, L.A.; Bandtlow, C.E. Phosphorylation-regulated cleavage of the reticulon protein Nogo-B by caspase-7 at a noncanonical recognition site (2007), Proteomics, 7, 4457-4467.
[Garcia-Lozano 2007] Garcia-Lozano, J.R.; Torres, B.; Fernandez, O.; Orozco, G.; Alvarez-Marquez, A.; Garcia, A.; Gonzalez-Gay, M.A.; Garcia, A.; Nunez-Roldan, A.; Martin, J.; Gonzalez-Escribano, M.F. Caspase 7 influences susceptibility to rheumatoid arthritis (2007), Rheumatology, 46, 1243-1247.
[Li 2008] Li, I.T.; Pham, E.; Chiang, J.J.; Truong, K. FRET evidence that an isoform of caspase-7 binds but does not cleave its substrate (2008), Biochem. Biophys. Res. Commun., 373, 325-329.
[Podichetty 2009] Podichetty, A.K.; Faust, A.; Kopka, K.; Wagner, S.; Schober, O.; Schaefers, M.; Haufe, G. Fluorinated isatin derivatives. Part 1: synthesis of new N-substituted (S)-5-[1-(2-methoxymethylpyrrolidinyl)sulfonyl]isatins as potent caspase-3 and -7 inhibitors (2009), Bioorg. Med. Chem., 17, 2680-2688.
[Dorai 2009] Dorai, H.; Kyung, Y.S.; Ellis, D.; Kinney, C.; Lin, C.; Jan, D.; Moore, G.; Betenbaugh, M.J. Expression of anti-apoptosis genes alters lactate metabolism of chinese hamster ovary cells in culture (2009), Biotechnol. Bioeng., 103, 592-608.
[Lamkanfi 2009] Lamkanfi, M.; Moreira, L.O.; Makena, P.; Spierings, D.C.; Boyd, K.; Murray, P.J.; Green, D.R.; Kanneganti, T.D. Caspase-7 deficiency protects from endotoxin-induced lymphocyte apoptosis and improves survival (2009), Blood, 113, 2742-2745.
[Chan 2009] Chan, Q.K.; Ngan, H.Y.; Ip, P.P.; Liu, V.W.; Xue, W.C.; Cheung, A.N. Tumor suppressor effect of follistatin-like 1 in ovarian and endometrial carcinogenesis: a differential expression and functional analysis (2009), Carcinogenesis, 30, 114-121.
[Jen 2009] Jen, C.Y.; Lin, C.Y.; Leu, S.F.; Huang, B.M. Cordycepin induced MA-10 mouse Leydig tumor cell apoptosis through caspase-9 pathway (2009), Evid. Based. Complement Alternat. Med., 2009, 1-10.
[Hashimoto 2008] Hashimoto, T.; Yamauchi, L.; Hunter, T.; Kikkawa, U.; Kamada, S. Possible involvement of caspase-7 in cell cycle progression at mitosis (2008), Genes Cells, 13, 609-621.
[Frydrych 2008] Frydrych, I.; Mlejnek, P. Serine protease inhibitors N-alpha-tosyl-L-lysinyl-chloromethylketone (TLCK) and N-tosyl-L-phenylalaninyl-chloromethylketone (TPCK) do not inhibit caspase-3 and caspase-7 processing in cells exposed to pro-apoptotic inducing stimuli (2008), J. Cell. Biochem., 105, 1501-1506.
[Bressenot 2009] Bressenot, A.; Marchal, S.; Bezdetnaya, L.; Garrier, J.; Guillemin, F.; Plenat, F. Assessment of apoptosis by immunohistochemistry to active caspase-3, active caspase-7, or cleaved PARP in monolayer cells and spheroid and subcutaneous xenografts of human carcinoma (2009), J. Histochem. Cytochem., 57, 289-300.
[Jung 2008] Jung, E.J.; Kim, D.R. Apoptotic cell death in TrkA-overexpressing cells: kinetic regulation of ERK phosphorylation and caspase-7 activation (2008), Mol. Cells, 26, 12-17.
[Jang 2008] Jang, M.; Park, B.C.; Kang, S.; Lee, d.o..H.; Cho, S.; Lee, S.C.; Bae, K.H.; Park, S.G. Mining of caspase-7 substrates using a degradomic approach (2008), Mol. Cells, 26, 152-157.
[Bondarava 2009] Bondarava, M.; Li, T.; Endl, E.; Wehner, F. alpha-ENaC is a functional element of the hypertonicity-induced cation channel in HepG2 cells and it mediates proliferation (2009), Pflugers Arch., 458, 675-687.
[Siniscalco 2008] Siniscalco, D.; Giordano, C.; Fuccio, C.; Luongo, L.; Ferraraccio, F.; Rossi, F.; de Novellis, V.; Roth, K.A.; Maione, S. Involvement of subtype 1 metabotropic glutamate receptors in apoptosis and caspase-7 over-expression in spinal cord of neuropathic rats (2008), Pharmacol. Res., 57, 223-233.
[Akhter 2009] Akhter, A.; Gavrilin, M.A.; Frantz, L.; Washington, S.; Ditty, C.; Limoli, D.; Day, C.; Sarkar, A.; Newland, C.; Butchar, J.; Marsh, C.B.; Wewers, M.D.; Tridandapani, S.; Kanneganti, T.D.; Amer, A.O. Caspase-7 activation by the Nlrc4/Ipaf inflammasome restricts Legionella pneumophila infection (2009), PLoS Pathog., 5, e1000361.
[Stegh 2008] Stegh, A.H.; Kesari, S.; Mahoney, J.E.; Jenq, H.T.; Forloney, K.L.; Protopopov, A.; Louis, D.N.; Chin, L.; DePinho, R.A. Bcl2L12-mediated inhibition of effector caspase-3 and caspase-7 via distinct mechanisms in glioblastoma (2008), Proc. Natl. Acad. Sci. USA, 105, 10703-10708.
[Walsh 2008] Walsh, J.G.; Cullen, S.P.; Sheridan, C.; Luethi, A.U.; Gerner, C.; Martin, S.J. Executioner caspase-3 and caspase-7 are functionally distinct proteases (2008), Proc. Natl. Acad. Sci. USA, 105, 12815-12819.
[Karki 2008] Karki, P.; Dahal, G.R.; Shin, S.Y.; Lee, J.S.; Cho, B.; Park, I.S. Efficient cleavage of Bid and procaspase-7 by caspase-2 at lower pH (2008), Protein Pept. Lett., 15, 1044-1049.
[Agniswamy 2009] Agniswamy, J.; Fang, B.; Weber, I.T. Conformational similarity in the activation of caspase-3 and -7 revealed by the unliganded and inhibited structures of caspase-7 (2009), Apoptosis, 14, 1135-1144.
[Lee 2010] Lee, Y.M.; Kang, H.J.; Jang, M.; Kim, M.; Bae, K.H.; Chung, S.J. Large-scale expression in Escherichia coli and efficient purification of precursor and active caspase-7 by introduction of thrombin cleavage sites (2010), Protein Expr. Purif., 69, 29-33.
[Soares 2011] Soares, J.; Lowe, M.M.; Jarstfer, M.B. The catalytic subunit of human telomerase is a unique caspase-6 and caspase-7 substrate (2011), Biochemistry, 50, 9046-9055.
[Edelmann 2011] Edelmann, B.; Bertsch, U.; Tchikov, V.; Winoto-Morbach, S.; Perrotta, C.; Jakob, M.; Adam-Klages, S.; Kabelitz, D.; Schuetze, S. Caspase-8 and caspase-7 sequentially mediate proteolytic activation of acid sphingomyelinase in TNF-R1 receptosomes (2011), EMBO J., 30, 379-394.
[Majerciak 2010] Majerciak, V.; Kruhlak, M.; Dagur, P.K.; McCoy, J.P.; Zheng, Z.M. Caspase-7 cleavage of Kaposi sarcoma-associated herpesvirus ORF57 confers a cellular function against viral lytic gene expression (2010), J. Biol. Chem., 285, 11297-11307.
[Nakatsumi 2010] Nakatsumi, H.; Yonehara, S. Identification of functional regions defining different activity in caspase-3 and caspase-7 within cells (2010), J. Biol. Chem., 285, 25418-25425.
[Miscione 2010] Miscione, G.P.; Calvaresi, M.; Bottoni, A. Computational evidence for the catalytic mechanism of caspase-7. A DFT investigation (2010), J. Phys. Chem. B, 114, 4637-4645.
[Mills 2012] Mills, E.; Chen, X.; Pham, E.; Wong, S.; Truong, K. Engineering a photoactivated caspase-7 for rapid induction of apoptosis (2012), ACS Synth. Biol., 1, 75-82.
[Matalova 2012] Matalova, E.; Vanden Berghe, T.; Svandova, E.; Vandenabeele, P.; Healy, C.; Sharpe, P.T.; Tucker, A.S. Caspase-7 in molar tooth development (2012), Arch. Oral Biol., 57, 1474-1481.
[Cassel 2012] Cassel, J.A.; McDonnell, M.E.; Velvadapu, V.; Andrianov, V.; Reitz, A.B. Characterization of a series of 4-aminoquinolines that stimulate caspase-7 mediated cleavage of TDP-43 and inhibit its function (2012), Biochimie, 94, 1974-1981.
[Brentnall 2013] Brentnall, M.; Rodriguez-Menocal, L.; De Guevara, R.L.; Cepero, E.; Boise, L.H. Caspase-9, caspase-3 and caspase-7 have distinct roles during intrinsic apoptosis (2013), BMC Cell Biol., 14, 32.
[Svandova 2014] Svandova, E.; Lesot, H.; Vanden Berghe, T.; Tucker, A.S.; Sharpe, P.T.; Vandenabeele, P.; Matalova, E. Non-apoptotic functions of caspase-7 during osteogenesis (2014), Cell Death Dis., 5, e1366.
[Matalova 2013] Matalova, E.; Lesot, H.; Svandova, E.; Vanden Berghe, T.; Sharpe, P.T.; Healy, C.; Vandenabeele, P.; Tucker, A.S. Caspase-7 participates in differentiation of cells forming dental hard tissues (2013), Dev. Growth Differ., 55, 615-621.
[Cassidy 2012] Cassidy, S.K.; Hagar, J.A.; Kanneganti, T.D.; Franchi, L.; Nunez, G.; ORiordan, M.X. Membrane damage during Listeria monocytogenes infection triggers a caspase-7 dependent cytoprotective response (2012), PLoS Pathog., 8, e1002628.
[Boucher 2012] Boucher, D.; Blais, V.; Denault, J.B. Caspase-7 uses an exosite to promote poly(ADP ribose) polymerase 1 proteolysis (2012), Proc. Natl. Acad. Sci. USA, 109, 5669-5674.
[Hill 2016] Hill, M.E.; MacPherson, D.J.; Wu, P.; Julien, O.; Wells, J.A.; Hardy, J.A. Reprogramming caspase-7 specificity by regio-specific mutations and selection provides alternate solutions for substrate recognition (2016), ACS Chem. Biol., 11, 1603-1612 .
[Vance 2017] Vance, N.R.; Gakhar, L.; Spies, M.A. Allosteric tuning of caspase-7 A fragment-based drug discovery approach (2017), Angew. Chem. Int. Ed. Engl., 56, 14443-14447 .
[Martini 2017] Martini, C.; Bedard, M.; Lavigne, P.; Denault, J.B. Characterization of Hsp90 co-chaperone p23 cleavage by caspase-7 uncovers a peptidase-substrate interaction involving intrinsically disordered regions (2017), Biochemistry, 56, 5099-5111 .